MNXR196955: reaction in the MetaNetX namespace

Reaction: (2R,6Z)-2-hydroxy-6-(hydroxymethylidene)-2,5-dimethylcyclohex-4-ene-1,3-dione (MNXM1368552) + 2-oxoglutarate (MNXM1368744) + O2 (MNXM735438) = stipitaldehyde (MNXM1368604) + CO2 (MNXM13) + succinate (MNXM25) + H2O (WATER)
Mass and charge balanced.
Compounds:
- (2R,6Z)-2-hydroxy-6-(hydroxymethylidene)-2,5-dimethylcyclohex-4-ene-1,3-dione (MNXM1368552; metacycM:CPD-18147), C9H10O4, charge 0, SMILES CC1=CC(=O)[C@@](C)(O)C(=O)/C1=C\O
- 2-oxoglutarate (MNXM1368744; chebi:16810), C5H4O5, charge -2, SMILES O=C([O-])CCC(=O)C(=O)[O-]
- O2 (MNXM735438; chebi:15379), O2, charge 0, SMILES O=O
- stipitaldehyde (MNXM1368604; metacycM:CPD-18148), C9H8O4, charge 0, SMILES CC1=C(C=O)C(O)=CC(=O)C(O)=C1
- CO2 (MNXM13; chebi:16526), CO2, charge 0, SMILES O=C=O
- succinate (MNXM25; chebi:30031), C4H4O4, charge -2, SMILES O=C([O-])CCC(=O)[O-]
- H2O (WATER; mnx:WATER), H2O, charge 0, SMILES [H]O[H]
EC numbers: 1.14.20

The same reaction in each source database:
- MetaCyc RXN-16827: (2R,6Z)-2-hydroxy-6-(hydroxymethylidene)-2,5-dimethylcyclohex-4-ene-1,3-dione + dioxygen + 2-oxoglutarate => stipitaldehyde + succinate + CO2 + H2O
